Pathway figure: Phosphorylation of protein inhibitor of activated STAT1 (PIAS1) by MAPK-activated protein kinase-2 (MK2) inhibits endothelial inflammation via increasing both PIAS1 transrepression and SUMO E3 ligase activity
Paper: Phosphorylation of protein inhibitor of activated STAT1 (PIAS1) by MAPK-activated protein kinase-2 (MK2) inhibits endothelial inflammation via increasing both PIAS1 transrepression and SUMO E3 ligase activity. Kyung-Sun Heo, et al. Arterioscler Thromb Vasc Biol. ;33(2):321-329. PMC3548065, F6
Automatic matches of the figure's words to Mus musculus gene names (unchecked): Pias1, Klf2, Ad

Caption: (A) TNF-mediated activation of IKKα not only induces NF-κB transactivation through the canonical TNF-IKKα-NF-κB signaling pathway but also negatively regulates this event by phosphorylating PIAS1 at the S90 residue. Similar to IKKα, TNF-mediated activation of MK2 leads to NF-κB transactivation and also activates a negative feedback mechanism through which MK2 phosphorylates PIAS1 at the S522 residue to enhance its transrepression of NF-κB and p53 SUMOylation, p53 nuclear export, and subsequent KLF2-mediated eNOS expression. (B) The domafin structure of PIAS1. SAP domain: scaffold attachment factor A and B. PINIT: Pro-Ile-Asn-Ile-Thr motif. RLD: RING-finger-like zinc binding domain, protein-protein interactions, interacts with the SUMO conjugase Ubc9, sumoylation. AD: highly acidic domain. S/T: serine/threonine rich region. PIAS1 S90 site lie in the NF-κB interacting region, whereas PIAS1 S522 site does not lie in any of PIAS1’s functional domains involved in NF-κB binding or its SUMO E3 ligase activity (RLD) domain.
